AFP: innate immunity interactions
Curated in InnateDB. Organism: Homo sapiens.

AFP interacts with CASP3 (physical association). fluorescent resonance energy transfer, hepatoma cell line, PMID 19267404; coimmunoprecipitation, hepatoma cell line, PMID 19267404
AFP physically interacts with XIAP (physical interaction). coimmunoprecipitation, liver cancer cell, PMID 16869888; pull down, PMID 16869888
Complex of 3 interactors (transcriptional regulation; AFP dna). electrophoretic mobility supershift assay, hepatocyte, hepatoma cell line, PMID 18160415; chromatin immunoprecipitation assay, hepatocyte, hepatoma cell line, PMID 18160415